Purine nucleoside phosphorylase deoD-type (deoD, b4384, UniProt P0ABP8); also called PNP, Inosine phosphorylase

Organism: Escherichia coli K-12 MG1655
EC: 2.4.2.1
General function: Involved in purine-nucleoside phosphorylase activity
Specific function: Cleavage of guanosine or inosine to respective bases and sugar-1-phosphate molecules

Reactions:
Adenosine + Phosphate <=> Adenine + alpha-D-Ribose 1-phosphate
Inosine + Phosphate <=> Hypoxanthine + alpha-D-Ribose 1-phosphate
Guanosine + Phosphate <=> Guanine + alpha-D-Ribose 1-phosphate
Nicotinamide riboside + Phosphate <=> Niacinamide + alpha-D-Ribose 1-phosphate
Xanthosine + Phosphate <=> Xanthine + alpha-D-Ribose 1-phosphate
N-D-Ribosylpurine + Phosphate <=> Purine + alpha-D-Ribose 1-phosphate

Metabolites:
Adenine; Adenosine; Deoxyadenosine; Deoxyguanosine; Deoxyinosine; Deoxyribose 1-phosphate; Deoxyuridine; Guanine; Guanosine; Hydrogen ion; Hypoxanthine; Inorganic phosphate; Inosine; Niacinamide; Nicotinamide riboside; Nicotinic acid; Phosphate; Purine; Purine deoxyribonucleoside; Purine nucleoside; Ribose-1-phosphate; Uracil; Xanthine; Xanthosine

Gene Ontology:
Function: catalytic activity; purine-nucleoside phosphorylase activity; transferase activity; transferase activity, transferring glycosyl groups; transferase activity, transferring pentosyl groups
Process: cellular nitrogen compound metabolic process; metabolic process; nitrogen compound metabolic process; nucleobase, nucleoside and nucleotide metabolic process; nucleobase, nucleoside, nucleotide and nucleic acid metabolic process; nucleoside metabolic process

References:
PMID 9278503, PMID 7610040, PMID 16738553, PMID 8506346, PMID 1714590, PMID 9653038, PMID 3299264, PMID 9351810, PMID 18723842